KHSRP
Organism: Homo sapiens
Identifier: Q92945
Protein name: Far upstream element-binding protein 2

Regulation collected from pathway and interaction resources:
1. MAPK14 (Mitogen-activated protein kinase 14) inhibits KHSRP [NetworKIN, PhosphoSite, REACH, Reactome, SIGNOR, Sparser, iPTMnet; PMID 17570479, 16364914, 26708421]
2. AKT1 (RAC-alpha serine/threonine-protein kinase) inhibits KHSRP [PhosphoSite, Reactome, SIGNOR, iPTMnet; PMID 17177604, 19198587]
3. ATM (Serine-protein kinase ATM) activates KHSRP [HPRD, PhosphoSite, SIGNOR, SPIKE, iPTMnet, phosphoELM; PMID 21329876, 17525332]
4. AKT2 (RAC-beta serine/threonine-protein kinase) inhibits KHSRP [InnateDB, PhosphoSite, SIGNOR, iPTMnet; PMID 17177604]
5. PCSK7 (Proprotein convertase subtilisin/kexin type 7) inhibits KHSRP [SIGNOR; PMID 16364914]
6. PTBP2 (Polypyrimidine tract-binding protein 2) activates KHSRP [SIGNOR; PMID 11003644]
7. Signalling regulators without a cited paper, each activates KHSRP: LRBA [Wang]
8. Signalling regulators without a cited paper, each acts on KHSRP: MAPK11 [Reactome, iPTMnet]; SRC [PhosphoSite, iPTMnet]
9. BRCA1 (Breast cancer type 1 susceptibility protein) represses transcription of KHSRP [TRRUST; PMID 21099359]
10. Transcription factors without a cited paper, each regulates transcription of KHSRP: MYC [HOCOMOCO, JASPAR, RegNetwork, TRED, DoRothEA confidence C]; RARA [ReMap, RegNetwork, TRED, DoRothEA confidence B]
11. Phosphorylation at Ser193 by AKT1 [PhosphoSite, Reactome, SIGNOR; PMID 17177604]; AKT2 [PhosphoSite, SIGNOR; PMID 17177604]
12. Phosphorylation at Ser274 by ATM [HPRD, PhosphoSite, SIGNOR, phosphoELM; PMID 21329876]
13. Phosphorylation at Tyr317 by SRC [PhosphoSite]
14. Phosphorylation at Tyr583 by SRC [PhosphoSite]
15. Phosphorylation at Ser670 by ATM [HPRD, PhosphoSite, SIGNOR, phosphoELM; PMID 21329876]
16. Phosphorylation at Tyr688 by SRC [PhosphoSite]
17. Phosphorylation at Thr692 by MAPK14 [PhosphoSite, REACH, Reactome, SIGNOR, Sparser; PMID 16364914, 26708421]
18. Binding partners, no direction known: EXOSC2 [HINT, HPRD, InnateDB; PMID 11719186, 15175153, 17177604]; GABARAPL2 [HINT, SPIKE; PMID 17353931, 20562859, 17145710]; PARN [HPRD, InnateDB; PMID 15175153, 17177604]; PUF60 [ELM, LMPID, SPIKE; PMID 16914741, 17353931]

Intercellular roles and location: intracellular